norgestimate
Danio rerio, Comparative Toxicogenomics Database, MeSH C017576

Norgestimate results in increased expression of protein:
- cyp19a1b (PMID 27245768)
